Organism: Mus musculus

Receptors in cell-cell communication lists:
Nr1i2 (Nuclear receptor subfamily 1 group I member 2): listed by CellChatDB v2; Pregnenolone signalling; non-protein signaling

Ligand: Pregnenolone (made or released through Cyp11a1+Fdx2+Fdx1)